Text mining of the figure suggests these Homo sapiens genes: TF, GRK2, EDN1, ANKRD1, CDK1

Caption: GPBAR biased gs vs β-arrestin-YAP signaling axis diagram [64]: Left axis: after ligand INT − 117 binds to GPCR, YAP is phosphorylated through the signaling pathway mediated by Gα protein. The phosphorylated YAP is inhibited and cannot enter the nucleus to play a role. Right axis: after ligand R399 binds to GPCR, the receptor is phosphorylated by GRK2 and recruits β-arrestin. β-arrestin further binds to YAP, promoting YAP to enter the nucleus and form a complex with transcription factors (TF), thereby activating the expression of downstream target genes (EDN1, ANKRD1, CTGF, CYR61, CDK1, etc.)
Paper: Regulation of G protein-coupled receptor kinase 2 and its role in tumors. Chenmin Liu, et al. J Transl Med. 2026;24(NA). PMC12892777, F4
Pathway figure: GPBAR biased gs vs Beta-arrestin-YAP signaling axis diagram [64]: Left axis: after ligand INT − 117 binds to GPCR, YAP is phosphorylated through the signaling pathway mediated by GA protein
